Relations of Homo sapiens TMC8 in Comparative Toxicogenomics Database, through Pathway Commons
Gene-to-gene relations here were derived automatically, often by joining two papers through a shared chemical. They need not mean that one gene acts on the other.

TMC8 has its state changed by CXCL8 [PMID 25435355, 28238931]; HSPA1A [PMID 25435355, 31730894].
TMC8 is affected by Arsenic [PMID 18414638]; BKM120 [PMID 36139627]; N(alpha)-methyl-L-tryptophan [PMID 31054353]; PhIP [PMID 20816883]; S-(1,2-dichlorovinyl)-L-cysteine [PMID 35811015]; all-trans-retinoic acid [PMID 33167477]; azathioprine [PMID 22623647]; benzo[a]pyrene [PMID 25435355, 27901495]; butanal [PMID 26079696]; copper(II) sulfate [PMID 19549813]; cyclosporin A [PMID 25562108]; lipopolysaccharide [PMID 35811015]; nickel atom [PMID 24768652, 25583101]; paracetamol [PMID 26690555]; propanal [PMID 26079696]; silicon dioxide [PMID 25895662]; sotorasib [PMID 36139627]; trametinib [PMID 36139627]; tris(2-butoxyethyl) phosphate [PMID 29024780]; valproic acid [PMID 29154799].